7,8-dihydroneopterin triphosphate biosynthesis in Clostridium botulinum (strain Okra / Type B1)

Class: Cofactor biosynthesis

Sub-pathway: 7,8-dihydroneopterin triphosphate from GTP
Step 1 of 1: GTP cyclohydrolase 1, gene folE (CLD_2996), UniProt B1IL94, EC 3.5.4.16
  GTP + H2O = 7,8-dihydroneopterin 3'-triphosphate + formate + H(+) [RHEA:17473]
  Evidence for the pathway: by sequence model
